# DNA-directed RNA polymerase III subunit RPC4
KEGG ortholog K03026
Symbol: RPC4, POLR3D

## Pathways
- RNA polymerase (map03020)
- Cytosolic DNA-sensing pathway (map04623)

## Functional classification
- KEGG Orthology (KO) > Brite Hierarchies > Protein families: genetic information processing > Transcription machinery
- Transcription machinery > Eukaryotic type > RNA polymerase III system > RNA polymerase III > Pol III specific subunits
- RNA polymerases [br01611.html] > RNA polymerases in prokaryotes and eukaryotes

## Genes in model organisms
- Homo sapiens (human): POLR3D
- Mus musculus (house mouse): Polr3d
- Drosophila melanogaster (fruit fly): Polr3D
- Saccharomyces cerevisiae (budding yeast): RPC53
- Arabidopsis thaliana (thale cress): AT4G25180, AT5G09380
- Rattus norvegicus (rat): Polr3d
- Danio rerio (zebrafish): polr3d, zgc:171971
- Schizosaccharomyces pombe (fission yeast): rpc53
- Oryza sativa japonica (Japanese rice): 4324905

## References
- Chiu YH et al. RNA polymerase III detects cytosolic DNA and induces type I interferons through the RIG-I pathway. Cell 138:576-91 (2009) doi:10.1016/j.cell.2009.06.015
